Pathway: chorismate biosynthesis
Organism: Desulfotalea psychrophila (strain LSv54 / DSM 12343)

Class: Metabolic intermediate biosynthesis

Sub-pathway: chorismate from D-erythrose 4-phosphate and phosphoenolpyruvate
Step 3 of 7: 3-dehydroquinate dehydratase, gene aroD (DP3013), UniProt Q6AIT8, EC 4.2.1.10
  3-dehydroquinate = 3-dehydroshikimate + H2O [RHEA:21096]
  Function: Involved in the third step of the chorismate pathway, which leads to the biosynthesis of aromatic amino acids. Catalyzes the cis-dehydration of 3-dehydroquinate (DHQ) and introduces the first double bond of the aromatic ring to yield 3-dehydroshikimate.
  Evidence for the pathway: by sequence model
Step 7 of 7: Chorismate synthase, gene aroC (DP3058), UniProt Q6AIP3, EC 4.2.3.5
  5-O-(1-carboxyvinyl)-3-phosphoshikimate = chorismate + phosphate [RHEA:21020]
  Cofactors: FMNH2
  Evidence for the pathway: by sequence model
